Regulon: T-box(Asp) regulon
Species: Bacillus cereus ATCC 14579
Database: RegPrecise 3
Biological process: Amino acid metabolism
Effector: Asp-tRNA
Regulator family: RF00230
Regulog: T-box(Asp) - Bacillales
Regulator type: RNA regulatory element
Size: 3 genes in 2 operons
Method: comparative genomics reconstruction; positions are relative to the first gene's start codon

Regulated operons:
Operon asnS3
  Element: AAAAAGTGATGATCA... at -317 (score 135.8)
  asnS3 (BC2169): Aspartyl-tRNA synthetase (EC 6.1.1.12) @ Aspartyl-tRNA(Asn) synthetase (EC 6.1.1.23)
Operon hisS-aspS
  Element: AATATAACCGTTGAT... at -301 (score 127.2)
  hisS (BC4398): Histidyl-tRNA synthetase (EC 6.1.1.21)
  aspS (BC4397): Aspartyl-tRNA synthetase (EC 6.1.1.12)
